3,4-dihydroxybenzoate + NADH + O2 + 2 H(+) = benzene-1,2,4-triol + CO2 + NAD(+) + H2O
Rhea reaction RHEA:30035

Left side:
- 3,4-dihydroxybenzoate: CHEBI:36241; formula C7H5O4, charge -1; SMILES O=C([O-])c1ccc(O)c(O)c1
- NADH [NADH(2−)]: CHEBI:57945; formula C21H27N7O14P2, charge -2; SMILES NC(=O)C1=CN([C@@H]2O[C@H](COP(=O)([O-])OP(=O)([O-])OC[C@H]3O[C@@H](n4cnc5c(N)ncnc54)[C@H](O)[C@@H]3O)[C@@H](O)[C@H]2O)C=CC1
- O2 [dioxygen]: CHEBI:15379; formula O2, charge 0; SMILES O=O
- 2 x H(+) [hydron]: CHEBI:15378; formula H, charge 1; SMILES [H+]
Right side:
- benzene-1,2,4-triol: CHEBI:16971; formula C6H6O3, charge 0; SMILES Oc1ccc(O)c(O)c1
- CO2 [carbon dioxide]: CHEBI:16526; formula CO2, charge 0; SMILES O=C=O
- NAD(+) [NAD(1−)]: CHEBI:57540; formula C21H26N7O14P2, charge -1; SMILES NC(=O)c1ccc[n+]([C@@H]2O[C@H](COP(=O)([O-])OP(=O)([O-])OC[C@H]3O[C@@H](n4cnc5c(N)ncnc54)[C@H](O)[C@@H]3O)[C@@H](O)[C@H]2O)c1
- H2O [water]: CHEBI:15377; formula H2O, charge 0; SMILES O
Reaction SMILES (left to right): O=C([O-])C1=CC(O)=C(O)C=C1.NC(=O)C1=CN([C@@H]2O[C@H](COP(=O)([O-])OP(=O)([O-])OC[C@H]3O[C@@H](N4C=NC5=C4N=CN=C5N)[C@H](O)[C@@H]3O)[C@@H](O)[C@H]2O)C=CC1.O=O.[H+].[H+]>>OC1=CC(O)=C(O)C=C1.O=C=O.NC(=O)C1=CC=C[N+]([C@@H]2O[C@H](COP(=O)([O-])OP(=O)([O-])OC[C@H]3O[C@@H](N4C=NC5=C4N=CN=C5N)[C@H](O)[C@@H]3O)[C@@H](O)[C@H]2O)=C1.[H]O[H]
Status: approved, chemically balanced.
Cross-references: KEGG R01629
